Pathway figure: Regulation of genes in IL1/TLR signaling pathways
Paper: The transcriptome of a complete episode of acute otitis media. Michelle Hernandez, et al. BMC Genomics. 2015;16(1):259. PMC4394589, Figure 6
Text mining of the figure suggests these Homo sapiens genes: IL16, SOCS3, CYLD, ST2, IL33, TIRAP, IRAK1, TRAF6, IRAK4, MYD88, TOLLIP, CD14, TBK1, TRAF3, IRF3

Caption: Regulation of genes in IL1/TLR signaling pathways. Diagrammatic representation of responses for genes involved in IL-1 and TLR signaling during NTHi-induced AOM. Gene regulation indicated as in Figure . Pro-inflammatory genes within the direct signaling pathway and anti-inflammatory regulatory genes are expressed with similar kinetics.
